SynGO synapse annotation of Gripap1
Organism: Rattus norvegicus
Type: Gene Ontology causal activity model
Rationale: The data in figure 6 shows the effect of GRASP-1 (GRIPAP1) in regulating the recycling of AMPARs from RER to plasma membrane.. Experimental description: from M&M; "Primary hippocampal cultures were prepared from embryonic day 18 (E18) rat brains" "Anti-GRASP-1 (#5285) was generated by immunizing rabbits with GST-GRASP-1(1-378) and used for immuno electronmicroscopy." "The rat GRASP-1 (accession NM_053807) smartpool siRNA (cat# L-096315-01) was from Dharmacon". NCBI GenBank accession NM_053807 confirms GRASP-1 streetname refers to gene GRIPAP1. "GRASP-1 truncation constructs and GRASP-1 mutant lacking aa280-300 were made with PCR from full-length GRASP-1 cDNA 1 [28]. GRASP-1* rescue constructs were prepared by a PCR-based strategy to introduce four silent substitutions in the target site. The target sequence GCTCTCTGAGAAATTGAAA was modified into GCTTTCGGAAAAGTTGAAA." Nucleotide BLAST of this sequence confirmed this is gene GRIPAP1.
Gene products: Gripap1

Annotated activities:
1. activity of Gripap1 [RNAi, cell-based assay, confocal microscopy: PMID 20098723]
   part of: regulation of neurotransmitter receptor transport, endosome to postsynaptic membrane (occurs in glutamatergic synapse (part of hippocampal formation)) [PMID 20098723]